Regulon: L21_leader regulon
Species: Clostridium novyi NT
Database: RegPrecise 3
Biological process: Ribosome biogenesis
Regulator family: RF00559
Regulog: L21_leader - Clostridiaceae
Regulator type: RNA regulatory element
Size: 3 genes in 1 operons
Method: comparative genomics reconstruction; positions are relative to the first gene's start codon

Regulated operons:
Operon rplU-ysxB-rpmA
  Element: GGCATTTGTAAACCG... at -89 (score 22.5)
  rplU (NT01CX_0081): LSU ribosomal protein L21p
  ysxB (NT01CX_0080): FIG139598: Potential ribosomal protein
  rpmA (NT01CX_0079): LSU ribosomal protein L27p
